Cadmium
Bos indicus x Bos taurus, Comparative Toxicogenomics Database, MeSH D002104

Cadmium results in increased expression of mRNA:
- ACSS2, AGPAT4, AK4, ALDH1L2, AOX1, AOX4, ASPM, AURKB, BIRC5, CACNG4, CCNA2, CCNB1, CCNB2, CCND1, CCNF, CDK1, CDKN3, CERS6, CHIA, CKAP2, CMBL, CSAD, CXCL3, CYP1A1, CYP1B1, CYP51A1, CYP7A1, DEGS2, DHCR24, DHCR7, DHDH, E2F7, E2F8, EXTL1, FADS1, FASN, FDFT1, FDPS, FMO5, FUT1, FUT7, GLUD1, GPX2, HJURP, HMGCR, HMGCS1, HMOX1, HSD17B2, IDI1, IGF1, LOXL4, LSS, MASTL, MIS18A, MSMO1, MVD, MVK, NUSAP1, PHOSPHO1, PIMREG, PLA2G2D1, PNPLA3, PSAT1, PSPH, PTGS1, PYCR1, PYGM, RRM2, SCD, SPC24, SQLE, ST8SIA5, SYCE1, UGT1A6 (PMID 35498726)

Cadmium results in decreased expression of mRNA:
- ACOT2, AIFM3, ALDOB, AMDHD1, ANGPTL4, APOA1, APOA4, ARG1, ATP12A, BHMT, BHMT2, BMP8A, BMP8B, CBR3, CDKN2B, CPT1B, CREB3L3, ERO1B, FABP5, FBP1, G6PC, GALNT14, GGT6, GK, GLS2, GPT2, GYS2, HAL, HDC, HMGCS2, HSD17B13, HSDL2, IDH1, KLHL13, LDHA, LDHB, LIPG, LPO, MGLL, MICAL2, MIOX, NANP, ODC1, OGDH, PC, PLIN4, RIMKLA, RXRG, SDS, SLC27A1, SLC27A2 (PMID 35498726)

Cadmium results in decreased expression of:
- MIR11986C, MIR12051, MIR211, MIR222 (PMID 35498726)
